*Glycerophospholipid metabolism in Leishmania major strain Friedlin
Subsystem of OptFlux repository model iAC560, a genome-scale metabolic model of Leishmania major strain Friedlin. It holds 49 reactions and 33 genes.

1. aldehyde dehydrogenase (D-glyceraldehyde, NAD) (ALDD8xr_m), EC 1.2.1.3
   D Glyceraldehyde + H2O + NAD+ <-> R Glycerate + 2 H + Nicotinamide adenine dinucleotide reduced  (mitochondria)
   Genes: LmjF25.1120

2. Acyl-CoA:glycerone-phosphate O-acyltransferase (DHAPAx_LM), EC 2.3.1.42
   0.08 alpha Linoyl CoA n C1839 12 15CoA + Dihydroxyacetone phosphate + 0.08 gamma Linoyl CoA n C1836 9 12CoA + 0.29 Linoleoyl CoA n C1829 12CoA + 0.33 Oleoyl CoA n C1819CoA + 0.09 Palmitoyl CoA n C160CoA + 0.1 Stearyl CoA n C180CoA + 0.03 Tetradecanoyl CoA n C140CoA -> 0.01 Glycerone phosphate L major + CoA  (glycosome)
   Genes: LmjF34.1090

3. ethanolamine-phosphate cytidylyltransferase (ETAPCTm), EC 2.7.7.14
   CTP + Ethanolamine phosphate + H -> CDPethanolamine + Diphosphate  (mitochondria)
   Genes: LmjF32.0890

4. Ethanolaminephosphotransferase (L. major) (ETHAPTm_LM), EC 2.7.8.1
   0.01 1 2 Diacylglycerol L major + CDPethanolamine -> CMP + H + 0.01 phosphatidylethanolamine  (mitochondria)
   Genes: LmjF36.5900

5. phosphatidylethanolamine N-methyltransferase (L. major) (PETOHMm_LM), EC 2.1.1.17
   S Adenosyl L methionine + 0.01 phosphatidylethanolamine -> S Adenosyl L homocysteine + H + 0.01 Phosphatidyl N methylethanolamine L major  (mitochondria)
   Genes: LmjF31.2290

6. methylene-fatty-acyl-phospholipid synthase (L. major) (MFAPSm_LM), EC 2.1.1.16
   S Adenosyl L methionine + 0.01 Phosphatidyl N methylethanolamine L major -> S Adenosyl L homocysteine + H + 0.01 Phosphatidyl N dimethylethanolamine L major  (mitochondria)
   Genes: LmjF31.3120

7. Phosphatidyl-N-methylethanolamine N-methyltransferase (L. major) (PMETMm_LM), EC 2.1.1.16
   S Adenosyl L methionine + 0.01 Phosphatidyl N dimethylethanolamine L major -> S Adenosyl L homocysteine + H + 0.01 Phosphatidylcholine L major  (mitochondria)
   Genes: LmjF31.3120

8. Glycerol-3-phosphate dehydrogenase (NAD), glycosomal (G3PDg), EC 1.1.1.8
   Dihydroxyacetone phosphate + H + Nicotinamide adenine dinucleotide reduced -> sn Glycerol 3 phosphate + NAD+  (glycosome)
   Genes: LmjF10.0510

9. glycerate kinase (GLYCKr), EC 2.7.1.31
   ATP + R Glycerate <-> 3 Phospho D glycerate + ADP + H  (cytosol)
   Genes: LmjF02.0500

10. glycerol-3-phosphate acyltransferase (L. major) (GPAMm_LM), EC 2.3.1.15
   0.08 alpha Linoyl CoA n C1839 12 15CoA + 0.08 gamma Linoyl CoA n C1836 9 12CoA + sn Glycerol 3 phosphate + 0.29 Linoleoyl CoA n C1829 12CoA + 0.33 Oleoyl CoA n C1819CoA + 0.09 Palmitoyl CoA n C160CoA + 0.1 Stearyl CoA n C180CoA + 0.03 Tetradecanoyl CoA n C140CoA -> 0.01 1 Acyl sn glycerol 3 phosphate L major + CoA  (mitochondria)
   Genes: LmjF34.1090

11. 1-acylglycerol-3-phosphate O-acyltransferase (L. major) (AGPATim_LM), EC 2.3.1.51
   0.01 1 Acyl sn glycerol 3 phosphate L major + 0.08 alpha Linoyl CoA n C1839 12 15CoA + 0.08 gamma Linoyl CoA n C1836 9 12CoA + 0.29 Linoleoyl CoA n C1829 12CoA + 0.33 Oleoyl CoA n C1819CoA + 0.09 Palmitoyl CoA n C160CoA + 0.1 Stearyl CoA n C180CoA + 0.03 Tetradecanoyl CoA n C140CoA -> CoA + 0.01 phosphatidate  (mitochondria)
   Genes: LmjF32.1960

12. Phosphatidate phosphatase (L. major) (PAPAm_LM), EC 3.1.3.4
   H2O + 0.01 phosphatidate -> 0.01 1 2 Diacylglycerol L major + Phosphate  (mitochondria)
   Genes: LmjF18.0440 or LmjF19.1350

13. diacylglycerol cholinephosphotransferase (L. major) (DAGCPTm_LM), EC 2.7.8.2
   0.01 1 2 Diacylglycerol L major + CDPcholine -> CMP + H + 0.01 Phosphatidylcholine L major  (mitochondria)
   Genes: LmjF36.5900

14. diacylglycerol kinase (L. major) (DAGKm_LM), EC 2.7.1.107
   0.01 1 2 Diacylglycerol L major + ATP -> ADP + H + 0.01 phosphatidate  (mitochondria)
   Genes: LmjF35.5370 or LmjF16.1290

15. phosphatidate cytidylyltransferase (L. major) (PHCYTm_LM), EC 2.7.7.41
   CTP + H + 0.01 phosphatidate -> 0.01 CDP diacylglycerol L major + Diphosphate  (mitochondria)
   Genes: LmjF26.1620

16. CDPdiacylglycerol:sn-glycerol-3-phosphate 3-phosphatidyltransferase (CDGPTm_LM), EC 2.7.8.5
   0.01 CDP diacylglycerol L major + sn Glycerol 3 phosphate -> CMP + H + 0.01 Phosphatidylglycerophosphate L major  (mitochondria)
   Genes: LmjF07.0200

17. phosphatidylglycerol phosphate phosphatase A (L. major), mitochondrial (PGPPAm_LM), EC 3.1.3.27
   H2O + 0.01 Phosphatidylglycerophosphate L major -> 0.01 phosphatidylglycerol L major + Phosphate  (mitochondria)

18. cardiolipin synthase (L. major), mitochondrial (CLPNSm_LM), EC 2.7.8.5
   0.01 CDP diacylglycerol L major + 0.01 phosphatidylglycerol L major -> 0.01 Cardiolipin L major + CMP + H  (mitochondria)
   Genes: LmjF34.2110

19. CDPdiacylglycerol-serine O-phosphatidyltransferase (CDPDSPm_LM), EC 2.7.8.8
   0.01 CDP diacylglycerol L major + L Serine -> CMP + H + 0.01 phosphatidylserine L major  (mitochondria)
   Genes: LmjF14.1200

20. Phosphatidylserine decarboxylase (L. major) (PSDm_LM), EC 4.1.1.65
   H + 0.01 phosphatidylserine L major -> CO2 + 0.01 phosphatidylethanolamine  (mitochondria)
   Genes: LmjF35.4590

21. lysophospholipase (LYSPLpc_LM), EC 3.1.1.5
   H2O + 0.01 Lysophosphatidylcholine L major -> 0.01 Carboxylate L major + sn Glycero 3 phosphocholine + H  (cytosol)
   Genes: LmjF24.1840

22. Glycerophosphodiester phosphodiesterase (sn-Glycero-3-phosphocholine) (GPDDA1), EC 3.1.4.46
   sn Glycero 3 phosphocholine + H2O -> Choline + sn Glycerol 3 phosphate + H  (cytosol)
   Genes: LmjF36.5960 or LmjF28.2100

23. Choline kinase (CHOLK), EC 2.7.1.32
   ATP + Choline -> ADP + Choline phosphate + H  (cytosol)
   Genes: LmjF35.1470

24. choline phosphate cytididyltransferase (CHLPCTD), EC 2.7.7.15
   Choline phosphate + CTP + H -> CDPcholine + Diphosphate  (cytosol)
   Genes: LmjF18.1330

25. diacylglycerol cholinephosphotransferase (L. major) (DAGCPT_LM), EC 2.7.8.2
   0.01 1 2 Diacylglycerol L major + CDPcholine -> CMP + H + 0.01 Phosphatidylcholine L major  (cytosol)
   Genes: LmjF36.5900

26. glycerol-3-phosphate dehydrogenase (FAD) (G3PDcm), EC 1.1.99.5
   sn Glycerol 3 phosphate [cytosol] + FAD [mitochondria] -> Dihydroxyacetone phosphate [cytosol] + FADH2 [mitochondria]
   Genes: LmjF28.0240 or LmjF20.0430

27. glycerol-3-phosphate acyltransferase (L. major) (GPAM_LM), EC 2.3.1.15
   0.08 alpha Linoyl CoA n C1839 12 15CoA + 0.08 gamma Linoyl CoA n C1836 9 12CoA + sn Glycerol 3 phosphate + 0.29 Linoleoyl CoA n C1829 12CoA + 0.33 Oleoyl CoA n C1819CoA + 0.09 Palmitoyl CoA n C160CoA + 0.1 Stearyl CoA n C180CoA + 0.03 Tetradecanoyl CoA n C140CoA -> 0.01 1 Acyl sn glycerol 3 phosphate L major + CoA  (cytosol)
   Genes: LmjF34.1090

28. 1-acylglycerol-3-phosphate O-acyltransferase (L. major) (AGPATi_LM), EC 2.3.1.51
   0.01 1 Acyl sn glycerol 3 phosphate L major + 0.08 alpha Linoyl CoA n C1839 12 15CoA + 0.08 gamma Linoyl CoA n C1836 9 12CoA + 0.29 Linoleoyl CoA n C1829 12CoA + 0.33 Oleoyl CoA n C1819CoA + 0.09 Palmitoyl CoA n C160CoA + 0.1 Stearyl CoA n C180CoA + 0.03 Tetradecanoyl CoA n C140CoA -> CoA + 0.01 phosphatidate  (cytosol)
   Genes: LmjF32.1960

29. Phosphatidate phosphatase (L. major) (PAPA_LM), EC 3.1.3.4
   H2O + 0.01 phosphatidate -> 0.01 1 2 Diacylglycerol L major + Phosphate  (cytosol)
   Genes: LmjF18.0440 or LmjF19.1350

30. Phospholipid:1,2-diacyl-sn-glycerol O-acyltransferase (DAGAT_LM), EC 2.3.1.158
   0.01 1 2 Diacylglycerol L major + 0.08 alpha Linoyl CoA n C1839 12 15CoA + 0.08 gamma Linoyl CoA n C1836 9 12CoA + 0.29 Linoleoyl CoA n C1829 12CoA + 0.33 Oleoyl CoA n C1819CoA + 0.09 Palmitoyl CoA n C160CoA + 0.1 Stearyl CoA n C180CoA + 0.03 Tetradecanoyl CoA n C140CoA -> CoA + 0.01 Triglyceride L major  (cytosol)
   Genes: LmjF09.1040

31. Lipase (LPS_LM), EC 3.1.1.3
   H2O + 0.01 Triglyceride L major -> 0.01 1 2 Diacylglycerol L major + 0.08 Alpha linolenic acid 183 + 0.08 Gamma linolenic acid 183 + H + 0.09 hexadecanoate n C160 + 0.1 octadecanoate n C180 + 0.33 octadecenoate n C181 + 0.29 octadecdienoate n C182 + 0.03 tetradecanoate C140  (cytosol)
   Genes: LmjF31.0830 or LmjF31.0840 or LmjF31.2460

32. diacylglycerol kinase (L. major) (DAGK_LM), EC 2.7.1.107
   0.01 1 2 Diacylglycerol L major + ATP -> ADP + H + 0.01 phosphatidate  (cytosol)
   Genes: LmjF35.5370 or LmjF16.1290

33. phosphatidate cytidylyltransferase (L. major) (PHCYT_LM), EC 2.7.7.41
   CTP + H + 0.01 phosphatidate -> 0.01 CDP diacylglycerol L major + Diphosphate  (cytosol)
   Genes: LmjF26.1620

34. CDPdiacylglycerol-serine O-phosphatidyltransferase (CDPDSP_LM), EC 2.7.8.8
   0.01 CDP diacylglycerol L major + L Serine -> CMP + H + 0.01 phosphatidylserine L major  (cytosol)
   Genes: LmjF14.1200

35. Phosphatidylserine decarboxylase (L. major) (PSD_LM), EC 4.1.1.65
   H + 0.01 phosphatidylserine L major -> CO2 + 0.01 phosphatidylethanolamine  (cytosol)
   Genes: LmjF35.4590

36. phosphatidylethanolamine N-methyltransferase (L. major) (PETOHM_LM), EC 2.1.1.17
   S Adenosyl L methionine + 0.01 phosphatidylethanolamine -> S Adenosyl L homocysteine + H + 0.01 Phosphatidyl N methylethanolamine L major  (cytosol)
   Genes: LmjF31.2290

37. methylene-fatty-acyl-phospholipid synthase (L. major) (MFAPS_LM), EC 2.1.1.16
   S Adenosyl L methionine + 0.01 Phosphatidyl N methylethanolamine L major -> S Adenosyl L homocysteine + H + 0.01 Phosphatidyl N dimethylethanolamine L major  (cytosol)
   Genes: LmjF31.3120

38. Phosphatidyl-N-methylethanolamine N-methyltransferase (L. major) (PMETM_LM), EC 2.1.1.16
   S Adenosyl L methionine + 0.01 Phosphatidyl N dimethylethanolamine L major -> S Adenosyl L homocysteine + H + 0.01 Phosphatidylcholine L major  (cytosol)
   Genes: LmjF31.3120

39. phospholipase A2 (PLAc_LM), EC 3.1.1.4
   H2O + 0.01 phosphatidylethanolamine -> 0.01 Carboxylate L major + H + 0.01 Lysophosphatidylethanolamine L major  (cytosol)
   Genes: LmjF35.3020

40. lysophospholipase (LYSPLpe_LM), EC 3.1.1.5
   H2O + 0.01 Lysophosphatidylethanolamine L major -> 0.01 Carboxylate L major + sn Glycero 3 phosphoethanolamine + H  (cytosol)
   Genes: LmjF24.1840

41. Glycerophosphodiester phosphodiesterase (Glycerophosphoethanolamine) (GPDDA2), EC 3.1.4.46
   sn Glycero 3 phosphoethanolamine + H2O -> Ethanolamine + sn Glycerol 3 phosphate + H  (cytosol)
   Genes: LmjF28.2100 or LmjF36.5960

42. ethanolamine kinase (ETHAMK), EC 2.7.1.82
   ATP + Ethanolamine -> ADP + Ethanolamine phosphate + H  (cytosol)
   Genes: LmjF27.1420

43. ethanolamine-phosphate cytidylyltransferase (ETAPCT), EC 2.7.7.14
   CTP + Ethanolamine phosphate + H -> CDPethanolamine + Diphosphate  (cytosol)
   Genes: LmjF32.0890

44. alkyl acylglycerol phosphoethanolamine transferase (EAPT_LM), EC 2.7.8.1
   0.01 1 alkyl 2 acylglycerol + CDPethanolamine -> 0.01 1 alkyl 2 acylglycerol 3 phosphoethanolamine + CMP + H  (cytosol)
   Genes: LmjF36.5900

45. Ethanolaminephosphotransferase (L. major) (ETHAPT_LM), EC 2.7.8.1
   0.01 1 2 Diacylglycerol L major + CDPethanolamine -> CMP + H + 0.01 phosphatidylethanolamine  (cytosol)
   Genes: LmjF36.5900

46. phosphatidylinositol synthase (L. major) (PINOS_LM), EC 2.7.8.11
   0.01 CDP diacylglycerol L major + myo Inositol -> CMP + H + 0.01 phosphatidyl 1D myo inositol L major  (cytosol)
   Genes: LmjF26.2480

47. Lipase (LPS2_LM), EC 3.1.1.3
   0.01 1 2 Diacylglycerol L major + H2O -> 0.08 Alpha linolenic acid 183 + 0.08 Gamma linolenic acid 183 + H + 0.09 hexadecanoate n C160 + 0.01 monoacylglycerol L major + 0.1 octadecanoate n C180 + 0.33 octadecenoate n C181 + 0.29 octadecdienoate n C182 + 0.03 tetradecanoate C140  (cytosol)
   Genes: LmjF31.0830 or LmjF31.0840 or LmjF31.2460

48. Glycerol-ester acylhydrolase (monoacylglycerol lipase) (MGLYCL_LM), EC 3.1.1.23
   H2O + 0.01 monoacylglycerol L major -> 0.08 Alpha linolenic acid 183 + 0.08 Gamma linolenic acid 183 + Glycerol + H + 0.09 hexadecanoate n C160 + 0.1 octadecanoate n C180 + 0.33 octadecenoate n C181 + 0.29 octadecdienoate n C182 + 0.03 tetradecanoate C140  (cytosol)
   Genes: LmjF31.1140

49. phospholipase A2 (PLAe_LM), EC 3.1.1.4
   H2O + 0.01 phosphatidylethanolamine -> 0.01 Carboxylate L major + H + 0.01 Lysophosphatidylethanolamine L major  (extracellular_space)
   Genes: LmjF35.3020